An enzyme class
Reactions measured:
- H+ + NADPH + Crotonoyl-CoA <-> NADP+ + Butanoyl-CoA
- H+ + NADPH + trans-Hex-2-enoyl-CoA <-> NADP+ + Hexanoyl-CoA
- NADP+ + Octanoyl-CoA <-> H+ + NADPH + trans-Oct-2-enoyl-CoA
- NADP+ + Decanoyl-CoA <-> H+ + NADPH + trans-Dec-2-enoyl-CoA
- NADP+ + Lauroyl-CoA <-> H+ + NADPH + 2-trans-Dodecenoyl-CoA
- NADP+ + Myristoyl-CoA <-> H+ + NADPH + trans-Tetradec-2-enoyl-CoA
- NADP+ + Palmitoyl-CoA <-> H+ + NADPH + trans-Hexadec-2-enoyl-CoA

EC 1.3.1.104, enoyl-[acyl-carrier-protein] reductase (NADPH) (SABIO-RK enzyme)
Class: Oxidoreductases > Acting on the CH-CH group of donors > With NAD(+) or NADP(+) as acceptor